A compound

Properties
- Formula: C10H18O13P2R2(C5H8O6PR)n

The compound described above: 3'-Phosphooligoribonucleotide
KEGG compound C03924

Cross-references
- PubChem: 6652
